Organism: Homo sapiens
Source: GPCRdb, functional category of intercellular communication
Parent category: receptor

Members (2):
AGTR1, AGTR2

Category: class a rhodopsin peptide angiotensin